A KEGG ortholog group

Functional classification
- KEGG Orthology (KO) > Brite Hierarchies > Protein families: signaling and cellular processes > Prokaryotic defense system
- Enzymes > 2. Transferases > 2.1  Transferring one-carbon groups > 2.1.1  Methyltransferases > 2.1.1.72  this ortholog
- Prokaryotic defense system > Restriction and modification system (R-M system) > Type II R-M system > DNA methyltransferases

This ortholog is site-specific DNA-methyltransferase (adenine-specific).
KEGG ortholog K00571
EC: 2.1.1.72

Genes in model organisms
- Bacillus subtilis subsp. subtilis 168: ytxK

Cross-references
- COG: COG0827 COG0863
- GO: 0009007

References
- Nwankwo DO et al. Cloning, analysis and expression of the HindIII R-M-encoding genes. Gene 150:75-80 (1994) PMID:7959067
